Building Robust Functionality in Synthetic Circuits Using Engineered Feedback Regulation
Building Robust Functionality in Synthetic Circuits Using Engineered Feedback Regulation. Susan Chen, et al. Curr Opin Biotechnol. ;24(4):790-796. PMC3732497, F1

In systems implementing feedback control, the deviation of a measured output from a desired set-point is assessed. A control algorithm uses this value to compute a corrective action, which when input into the system, regulates its output to the desired set value. Natural and engineered biological systems make use of this type of homeostatic feedback control. (A) The yeast osmoregulation system demonstrates feedback control. Disturbances to extracellular osmolarity cause a change in turgor pressure from a steady-state value. Deviation from this value activates MAPK signaling and Hog1 nuclear import, which in turn activates Hog1-dependent synthesis of glycerol. Glycerol accumulation restores the turgor pressure to its pre-perturbation value. (B) The FAEE biosynthetic pathway has been engineered in E. coli to exhibit homeostatic feedback control. In this system, accumulation of fatty acyl-coA is sensed by fadR which adjusts the expression of enzymes, allowing for greater production of FAEE. Increased consumption of fatty acyl-coA during FAEE production reduces fatty acyl-coA levels, therefore enacting a negative feedback loop.

Possible Homo sapiens genes, matched automatically to the figure's text: MAPK11, MAPK9, MAPK12, MAPK13, MAPK3, MAPK8, ATF7, MAPK10, PDC, FADD, MAPK14, MAPK1
